Organism: Burkholderia cepacia AMMD
Source: RegPrecise 3
Regulator type: RNA regulatory element
Size: 5 genes in 2 operons
Method: comparative genomics reconstruction; positions are relative to the first gene's start codon

Regulated operons:
Operon thiO-thiS-thiG-thiE
  Element: CGACGAAACAGGGGT... at -357 (score 59.1)
  thiO (Bamb_0328): Glycine oxidase ThiO (EC 1.4.3.19)
  thiS (Bamb_0329): Sulfur carrier protein ThiS
  thiG (Bamb_0330): Thiazole biosynthesis protein ThiG
  thiE (Bamb_0331): Thiamin-phosphate pyrophosphorylase (EC 2.5.1.3)
Operon thiC
  Element: CTTGCTAACGCGGGG... at -242 (score 59.4)
  thiC (Bamb_1105): Thiamin biosynthesis protein ThiC

Regulon: TPP regulon
Biological process: Thiamine biosynthesis
Effector: Thiamine pyrophosphate
Regulator family: RF00059
Regulog: TPP - Burkholderia
